MNXR170077: reaction in the MetaNetX namespace

Reaction: 1-hexadecanoyl-sn-glycero-3-phosphocholine (MNXM1107742) + (11Z,14Z,17Z-eicosatrienoyl)-cholesterol (MNXM169524) = 1-hexadecanoyl-2-(11Z,14Z,17Z-eicosatrienoyl)-sn-glycero-3-phosphocholine (MNXM367287) + cholesterol (MNXM726122)
Mass and charge balanced.

The same reaction in each source database:
- Rhea 53516: 1-hexadecanoyl-2-(11Z,14Z,17Z-eicosatrienoyl)-sn-glycero-3-phosphocholine + cholesterol = (11Z,14Z,17Z-eicosatrienoyl)-cholesterol + 1-hexadecanoyl-sn-glycero-3-phosphocholine
